Reaction: Carbamoyl phosphate + Putrescine <-> Phosphate + N-Carbamoylputrescine (SABIO-RK)

Enterococcus faecalis: putrescine carbamoyltransferase (EC 2.1.3.6), ptcA (Q837U7). Source: Structure and properties of the putrescine carbamoyltransferase of Streptococcus faecalis (PMID 116850).
  Carbamoyl phosphate + Putrescine => Phosphate + N-Carbamoylputrescine; rate law Michaelis-Menten; pH 7, 37 °C; Vmax 0.008472 mol s^-1 g^-1, Km(Putrescine) 2.9e-05 M, concentration(Putrescine) 0 to 0.01 M, concentration(Carbamoyl phosphate) 1.25e-06 M
  Putrescine + Carbamoyl phosphate => Phosphate + N-Carbamoylputrescine; rate law Rapid equilibrium random; pH 7, 37 °C; Km(Carbamoyl phosphate) 2e-05 ± 5e-06 M, concentration(Putrescine) 0 to 0.01 M, Vmax 0.008472 mol s^-1 g^-1, Kd(Carbamoyl phosphate) 1.5e-06 ± 5e-07 M, concentration(Carbamoyl phosphate) 0 to 0.01 M, Km(Putrescine) 0.00017 ± 3e-05 M
Enterococcus faecalis: putrescine carbamoyltransferase (EC 2.1.3.6), ptcA (Q837U7). Source: The gene cluster for agmatine catabolism of Enterococcus faecalis: study of recombinant putrescine transcarbamylase and agmatine deiminase and a snapshot of agmatine deiminase catalyzing its reaction (PMID 17028272).
  Putrescine + Carbamoyl phosphate => Phosphate + N-Carbamoylputrescine; inhibited by N-(Phosphonoacetyl)-putrescine; rate law Inhibition; recombinant; pH 7, 37 °C; Ki(N-(Phosphonoacetyl)-putrescine) 1e-08 M, concentration(N-(Phosphonoacetyl)-putrescine) 0 to 1e-07 M
  Carbamoyl phosphate + Putrescine => Phosphate + N-Carbamoylputrescine; recombinant; pH 7, 37 °C; Km(N-Carbamoylputrescine) 5.8e-05 ± 6e-06 M, concentration(N-Carbamoylputrescine) 0 to 0.01 M, Vmax 0.00995 katal g^-1, Km(Putrescine) 0.0023 ± 0.0003 M, concentration(Putrescine) 0 to 0.01 M
Enterococcus faecalis: putrescine carbamoyltransferase (EC 2.1.3.6), ptcA (Q837U7). Source: Putrescine carbamoyltransferase (Streptococcus faecalis) (PMID 6413820).
  Carbamoyl phosphate + Putrescine => Phosphate + N-Carbamoylputrescine; pH 7, 37 °C; Km(Carbamoyl phosphate) 0.00017 M, Km(Putrescine) 2e-05 M, concentration(Carbamoyl phosphate) 0 to 0.01 M, concentration(unknown compound) 5 to 10 mg/ml
  Carbamoyl phosphate + Putrescine => N-Carbamoylputrescine + Phosphate; rate law Competitive product inhibition; pH 7, 37 °C; Ki(Phosphate) 0.004 M, concentration(unknown compound) 5 to 10 mg/ml, concentration(Carbamoyl phosphate) 0 to 0.01 M
  Carbamoyl phosphate + Putrescine => N-Carbamoylputrescine + Phosphate; inhibited by Arsenate; rate law Competitive inhibition; pH 7, 37 °C; Ki(Arsenate) 0.012 M, concentration(Carbamoyl phosphate) 0 to 0.01 M, concentration(unknown compound) 5 to 10 mg/ml
  Putrescine + Carbamoyl phosphate => N-Carbamoylputrescine + Phosphate; inhibited by Diphosphate; rate law Competitive inhibition; pH 7, 37 °C; concentration(unknown compound) 5 to 10 mg/ml, Ki(Diphosphate) 6e-05 M, concentration(Carbamoyl phosphate) 0 to 0.01 M
Escherichia coli: ornithine carbamoyltransferase (EC 2.1.3.3).
  Putrescine + Carbamoyl phosphate => Phosphate + N-Carbamoylputrescine; pH 8.5, 37 °C; concentration(Putrescine) 0.01 to 0.05 M, concentration(Carbamoyl phosphate) 0.005 M, Km(Putrescine) 0.024 M, kcat 0.38 s^-1
Pseudomonas syringae phaseolicola: ornithine carbamoyltransferase (EC 2.1.3.3). Source: Kinetic Analysis of the L-Ornithine transcarbamoylase from Pseudomonas savastanoi pv. phaseolicola That Is Resistant to the Transition State Analogue (R)-Ndelta-(N'-Sulfodiaminophosphinyl)-L-ornithine (PMID 15766270).
  Putrescine + Carbamoyl phosphate => N-Carbamoylputrescine + Phosphate; pH 8.5, 37 °C; concentration(Putrescine) 0.01 to 0.05 M, concentration(Carbamoyl phosphate) 0.005 M, Km(Putrescine) 0.0435 M, kcat 0.025 s^-1